OR52E4 (olfactory receptor, family 52, subfamily E, member 4)
Signalling relations curated in SPIKE. Organism: Homo sapiens.

- Member of: Olfactory receptors-F52 (family)